MNXR145407: Lactose transport via PEP:Pyr PTS

Reaction: lactose [side 1] + phosphoenolpyruvate [side 2] = lactose 6-phosphate [side 2] + pyruvate [side 2]
Mass and charge balanced. Transport between compartments.
Compounds:
- lactose (MNXM1104432; chebi:17716), C12H22O11, charge 0, SMILES OC[C@H]1O[C@@H](O[C@H]2[C@H](O)[C@@H](O)C(O)O[C@@H]2CO)[C@H](O)[C@@H](O)[C@H]1O
- phosphoenolpyruvate (MNXM73; chebi:58702), C3H2O6P, charge -3, SMILES C=C(OP(=O)([O-])[O-])C(=O)[O-]
- lactose 6-phosphate (MNXM1106813; chebi:79080), C12H21O14P, charge -2, SMILES O=P([O-])([O-])OC[C@H]1O[C@@H](O[C@H]2[C@H](O)[C@@H](O)C(O)O[C@@H]2CO)[C@H](O)[C@@H](O)[C@H]1O
- pyruvate (MNXM23; chebi:15361), C3H3O3, charge -1, SMILES CC(=O)C(=O)[O-]

The same reaction in each source database:
- BiGG LACpts (Lactose transport via PEP:Pyr PTS): Pyruvate [cytosol] + Lactose-6-phosphate [cytosol] = Phosphoenolpyruvate [cytosol] + Lactose C12H22O11 [extracellular]
